Pathway figure: Schematic of the nucleotide excision repair pathway showing a subset of the proteins involved, especially those that have been implicated in response or resistance to oxaliplatin
Paper: Personalizing Colon Cancer Therapeutics: Targeting Old and New Mechanisms of Action. Christina Leah B. Kline, et al. Pharmaceuticals (Basel). 2013 Aug;6(8):988-1038. PMC3817731, SF4
Candidate Homo sapiens genes, from OCR of the figure and alias matching: ERCC3, ERCC2, GTF2H1, GTF2H2, GTF2H3, GTF2H4, GTF2H5, ERCC4, ERCC1, ERCC5
